MNXR105865: Y+LAT2 Utilized transport

Reaction: Na(+) (MNXM27) [side 1] + L-cysteine (MNXM738068) [side 1] + L-ornithine (MNXM741175) [side 2] = Na(+) (MNXM27) [side 2] + L-cysteine (MNXM738068) [side 2] + L-ornithine (MNXM741175) [side 1]
Mass and charge balanced. Transport between compartments.
Compounds:
- Na(+) (MNXM27; chebi:29101), Na, charge 1, SMILES [Na+]
- L-cysteine (MNXM738068; chebi:35235), C3H7NO2S, charge 0, SMILES [NH3+][C@@H](CS)C(=O)[O-]
- L-ornithine (MNXM741175; chebi:46911), C5H13N2O2, charge 1, SMILES [NH3+]CCC[C@H]([NH3+])C(=O)[O-]

The same reaction in each source database:
- BiGG r1954 (Y+LAT2 Utilized transport): L-Cysteine [cytosol] + Sodium [cytosol] + Ornithine [extracellular] = Ornithine [cytosol] + L-Cysteine [extracellular] + Sodium [extracellular]
- VMH r1954: Sodium [extracellular] + Ornithine [cytosol] + L-cysteine [extracellular] => Sodium [cytosol] + L-cysteine [cytosol] + Ornithine [extracellular]
